Drug group: Sodium citrate
KEGG drug group DG00187

Members
  D05855  Sodium citrate (USP)
  D01781  Sodium citrate hydrate (JP19)  <JP/US>

Comment
  ATC code: B05CB02
